Compound: Phenobarbital
KEGG compound C07434

Properties:
* Formula: C12H12N2O3
* Exact mass: 232.0848
* Mol weight: 232.23

Pathways:
* Chemical carcinogenesis - receptor activation (map05207)

Classification:
* Prodrugs [br08324.html]

Comment:
* Same as: D00506

Cross-references:
* CAS: 50-06-6
* PubChem: 9638
* PDB-CCD: UQA[PDBj]
* NIKKAJI: J4.499G
